enviPath rule bt0058-2811: aliphatic Nitroester > Hydroxyaliphatic + Nitrite

SMIRKS Representation
[#6:3]-[#8:2]-[#7+](-[#8-])=O>>[#6:3]-[#8:2]
Reactant SMARTS
[#6:3]-[#8:2]-[#7+](-[#8-])=O
Reactant Filter SMARTS
Product SMARTS
[#6:3]-[#8:2]
Product Filter SMARTS
Included in Composite Rules
bt0058
Scenarios
Reactions
Eawag BBD reaction r0025 Eawag BBD reaction r0031 Eawag BBD reaction r0039 Eawag BBD reaction r0040 Eawag BBD reaction r0042 Eawag BBD reaction r0043 Eawag BBD reaction r0044 Eawag BBD reaction r0917 Eawag BBD reaction r0918
Pathways
Nitroglycerin Pentaerythritol tetranitrate
